Organisms with evidence: Saccharomyces cerevisiae, Methanothermobacter thermautotrophicus, Escherichia coli str. K-12 substr. MG1655, Pseudomonas aeruginosa, Methanococcus aeolicus
Source: MetaCyc

Steps:
1. L-isoleucine + 2-oxoglutarate <=> L-glutamate + (S)-3-methyl-2-oxopentanoate (EC 2.6.1.42)
   enzyme: L-isoleucine:2-oxoglutarate aminotransferase [Saccharomyces cerevisiae], encoded by BAT1 (YHR208W)
   enzyme: branched-chain-amino-acid aminotransferase [Methanothermobacter thermautotrophicus], encoded by ilvE (MTH_1430); cofactors: pyridoxal 5'-phosphate
   enzyme: isoleucine transaminase [Escherichia coli], encoded by ilvE (b3770); cofactors: pyridoxal 5'-phosphate; located in cytosol
   enzyme: L-isoleucine:2-oxoglutarate aminotransferase [Pseudomonas aeruginosa], encoded by ilvE (PA5013); cofactors: pyridoxal 5'-phosphate
   enzyme: L-isoleucine:2-oxoglutarate aminotransferase [Methanococcus aeolicus], encoded by ilvE (A6UWA0)
2. (S)-3-methyl-2-oxopentanoate + coenzyme A + 2 oxidized ferredoxin [iron-sulfur] cluster <=> 2-methylbutanoyl-CoA + CO2 + 2 reduced ferredoxin [iron-sulfur] cluster + H+ (EC 1.2.7.7)
   no enzyme is linked to this step in the database
3. 2-methylbutanoyl-CoA + H2O => 2-methylbutanoate + coenzyme A + H+ (EC 3.1.2.-)
   enzyme: 2-methylbutanoyl-CoA thioesterase, gene not recorded

Genes (2): BAT1, ilvE

The pathway described above is: L-isoleucine degradation III (oxidative Stickland reaction)

Identifier: PWY-8184
Synonyms: L-isoleucine fermentation
Pathway class: L-isoleucine Degradation; Stickland Fermentation (Oxidative Branch)
Expected taxonomic range: Bacteria; Archaea
